An enzyme

Reaction
* (1) 13-deoxydaunorubicin + NADPH + H+ + O2 = 13-dihydrodaunorubicin + NADP+ + H2O
* (2) 13-dihydrodaunorubicin + NADPH + H+ + O2 = daunorubicin + NADP+ + 2 H2O

Reactions in KEGG
* Daunorubicin + NADPH + H+ + Oxygen <=> Doxorubicin + NADP+ + H2O (R06690)
* 13-Deoxycarminomycin + NADPH + H+ + Oxygen <=> 13-Dihydrocarminomycin + NADP+ + H2O (R06691)
* 13-Dihydrocarminomycin + NADPH + H+ + Oxygen <=> Carminomycin + NADP+ + 2 H2O (R06692)
* 13-Deoxydaunorubicin + NADPH + H+ + Oxygen <=> 13-Dihydrodaunorubicin + NADP+ + H2O (R06688)
* 13-Dihydrodaunorubicin + NADPH + H+ + Oxygen <=> Daunorubicin + NADP+ + 2 H2O (R06689)

Substrates
* 13-deoxydaunorubicin; NADPH; H+; O2; 13-dihydrodaunorubicin

Products
* 13-dihydrodaunorubicin; NADP+; H2O; daunorubicin

Pathways
* Biosynthesis of type II polyketide products (map01057)
* Biosynthesis of secondary metabolites (map01110)

The enzyme described above: 13-deoxydaunorubicin hydroxylase
EC 1.14.13.181
Class: Oxidoreductases > Acting on paired donors, with incorporation or reduction of molecular oxygen > With NADH or NADPH as one donor, and incorporation of one atom of oxygen into the other donor
Systematic name: 13-deoxydaunorubicin,NADPH:oxygen oxidoreductase (13-hydroxylating)
Also called: DoxA

Comment
* The enzymes from the Gram-positive bacteria Streptomyces sp. C5 and Streptomyces peucetius show broad substrate specificity for structures based on an anthracycline aglycone, but have a strong preference for 4-methoxy anthracycline intermediates (13-deoxydaunorubicin and 13-dihydrodaunorubicin) over their 4-hydroxy analogues (13-deoxycarminomycin and 13-dihydrocarminomycin), as well as a preference for substrates hydroxylated at the C-13 rather than the C-14 position.

Orthologs
* 13-deoxydaunorubicin hydroxylase (doxA, CYP129A, K15955)

History
* EC 1.14.13.181 created 2013

References
* Walczak RJ et al. Purification, properties, and characterization of recombinant Streptomyces sp. strain C5 DoxA, a cytochrome P-450 catalyzing multiple steps in doxorubicin biosynthesis. J Bacteriol 181:298-304 (1999) PMID:9864343
* Dickens ML et al. In vivo and in vitro bioconversion of epsilon-rhodomycinone glycoside to doxorubicin: functions of DauP, DauK, and DoxA. J Bacteriol 179:2641-50 (1997) PMID:9098063
